Equation: D-gluconate + A = 2-dehydro-D-gluconate + AH2
Left side:
- D-gluconate: CHEBI:18391; formula C6H11O7, charge -1; SMILES O=C([O-])[C@H](O)[C@@H](O)[C@H](O)[C@H](O)CO
- A [hydrogen acceptor]: CHEBI:13193; formula R, charge 0; SMILES *
Right side:
- 2-dehydro-D-gluconate: CHEBI:16808; formula C6H9O7, charge -1; SMILES O=C([O-])C(=O)[C@@H](O)[C@H](O)[C@H](O)CO
- AH2 [hydrogen donor]: CHEBI:17499; formula H2R, charge 0; SMILES [H]*[H]
Reaction SMILES (left to right): O=C([O-])[C@H](O)[C@@H](O)[C@H](O)[C@H](O)CO.*>>O=C([O-])C(=O)[C@@H](O)[C@H](O)[C@H](O)CO.[H]*[H]
Status: approved, chemically balanced.

Enzymes curated in Swiss-Prot (1 proteins, 1 organisms):
- Pantoea cypripedii (Pectobacterium cypripedii) (Erwinia cypripedii): (O34214; experimental; PMID:9352901)

Literature: PMID:6815420, PMID:9352901

Enzyme classification: EC 1.1.99.3, gluconate 2-dehydrogenase (acceptor)
Gene Ontology function: GO:0033717 gluconate 2-dehydrogenase (acceptor) activity
Cross-references: MetaCyc GLUCONATE-2-DEHYDROGENASE-RXN; KEGG R01742
Rhea entry RHEA:12769.
